Curated chemical-gene interactions, Comparative Toxicogenomics Database
Organism: Electrophorus electricus

The compound results in decreased activity of protein:
- ACHE (PMID 17590326)

Compound: Monocrotophos (MeSH D008999)
